# C1c-C1d:*-X:C1a+X+X-C1a+X+X
KEGG reaction class RC02445 (atom-type changes at the reaction centre, the different atoms and the matched atoms)

## Substrate-product pairs
  1,1,1-Trichloroethane / 1,1-Dichloroethane

## Reactions
  1,1,1-Trichloroethane <=> 1,1-Dichloroethane + Hydrochloric acid (R09154)

## Pathways
  Chloroalkane and chloroalkene degradation (rn00625)
  Microbial metabolism in diverse environments (rn01120)
